prmt3 (ZFIN:ZDB-GENE-041105-1)
GO-CAM causal activity model. Organism: Danio rerio.

Annotated activities:
- prmt3 has S-adenosylmethionine-dependent methyltransferase activity [sequence similarity: PMID 15475159]